SynGO synapse annotation of Chrm3
Organism: Rattus norvegicus
Type: Gene Ontology causal activity model
Rationale: Fig.6: "Electron micrographs demonstrating the subcellular localization of m3 receptor protein" - "C, m3-immunoreactive dendrite (d) with minimal dendritic label but much more in a spine head (arrow) arising from it. D and E, m3-positive dendritic spines (s) forming asymmetrical synapses with unlabeled axon terminals (a). The upper spine (D) demonstrates intense labeling of the postsynaptic density (arrow). The lower spine (E) contains label that is primarily adjacent to the postsynaptic density (arrow). F and G, m3-immunoreactive myelinated axon (a) and unmyelinated preterminal axon (arrow). Adjacent, unlabeled preterminal axons are evident for comparison (triangles). H and I, m3-positive axon terminals (a) forming asymmetrical synapses with unlabeled dendritic spines (s). In contrast to the other muscarinic subtypes, reaction product (arrows) is distant from the active zones of the synapses." - Based on the known transmembrane topology of the protein, the "integral component of ... membrane" term was chosen.. Experimental description: "Twelve young adult male Sprague-Dawley (Harlan) rats were deeply anesthetized ..."

Annotated activities:
1. activity of Chrm3 [electron microscopy, immunodetection assay: PMID 8182478]
   occurs in: presynaptic membrane (part of glutamatergic synapse (part of striatum)) [PMID 8182478]

Gene products: Chrm3